Nucleotide catabolism

Organism: Homo sapiens
Source: Reactome R-HSA-8956319; GO: nucleobase-containing small molecule catabolic process (GO:0034656)

Parent pathway: Nucleotide metabolism
Sub-pathways:
- Pyrimidine catabolism
- Phosphate bond hydrolysis by NTPDase proteins
- Purine catabolism

The purine bases guanine and hypoxanthine (derived from adenine by events in the purine salvage pathways) are converted to xanthine and then to uric acid, which is excreted from the body (Watts 1974). The end-point of this pathway in humans and hominoid primates is unusual. Most other mammals metabolize uric acid further to yield more soluble end products, and much speculation has centered on possible roles for high uric acid levels in normal human physiology.
In parallel sequences of three reactions each, the pyrimidines thymine and uracil are converted to beta-aminoisobutyrate and beta-alanine respectively. Both of these molecules are excreted in human urine and appear to be normal end products of pyrimidine catabolism (Griffith 1986). Mitochondrial AGXT2, however, can also catalyze the transamination of both molecules with pyruvate, yielding 2-oxoacids that can be metabolized further by reactions of branched-chain amino acid and short-chain fatty acid catabolism (Tamaki et al. 2000).
Hydrolysis of phosphate bonds in nucleotides catalyzed by members of the NUDT and NTPD families of enzymes have been grouped here as well, although the physiological roles of these groups of catabolic reactions are diverse.
References, PMID: 10989446, 3090932, 4620886

Steps:

Step 1: SAMHD1:Zn2+ tetramer hydrolyzes dNTP to nucleoside and triphosphate
SAMHD1:Zn2+ tetramer (Deoxynucleoside triphosphate triphosphohydrolase SAMHD1, also known as SAM domain and HD domain-containing protein 1) catalyzes the hydrolysis of dNTPs (2'-deoxynucleoside 5'-triphosphates) to form 2'-deoxynucleosides and PPPi (triphosphate) (Goldstone et al. 2011; Powell et al. 2011). The active form of the enzyme is a tetramer with one Zn2+ ion associated with each monomer subunit (Yan et al. 2013; Zhu et al. 2013) localized in the nucleus (Franzolin et al. 2013; Rice et al. 2009). The enzyme is activated by dGTP (Powell et al. 2011).
SAMHD1 activity may play a role in regulating the size of the nuclear pools of dNTPs and dissipating these pools at the end of the S phase of the cell cycle (Franzolin et al. 2013) and it may play a role as well in regulating cellular antiviral responses (Goldstone et al. 2011; Rice et al. 2009).
Inputs: H2O + dNTP(4-)
Outputs: 2'-deoxynucleoside + H+ + PPPi
Compartment: nucleoplasm
Catalysed by: SAMHD1:Zn2+ tetramer, triphosphoric monoester hydrolase activity (EC 3.1.5)
Positive regulators: dGTP
Where:
  dNTP(4-) = 2'-deoxyribonucleoside 5'-triphosphate(4-)
  2'-deoxynucleoside = 2'-deoxyribonucleoside
  PPPi = triphosphate(5-)
  SAMHD1:Zn2+ tetramer = complex of 4 SAMHD1, 4 Zn2+
References, PMID: 22069334, 23426366, 19525956, 23858451, 22056990, 24217394
Follows, from another pathway: Expression of IFN-induced genes (in Interferon alpha/beta signaling)

Participating genes (sub-pathways included) (35): ADPRM, AGXT2, DNPH1, DPYD, DPYS, ENTPD1, ENTPD2, ENTPD3, ENTPD4, ENTPD5, ENTPD6, ENTPD7, ENTPD8, GDA, ITPA, NT5C, NT5C1A, NT5C1B, NT5C2, NT5C3A, NT5E, NT5M, NUDT1, NUDT15, NUDT16, NUDT18, NUDT5, NUDT9, PNP, SAMHD1, TYMP, UPB1, UPP1, UPP2, XDH